PEBP1: pathway-derived functional interactions
Reactome functional interaction network. Organism: Homo sapiens.

PEBP1 acts on [activation] AURKB, BIRC5, CDCA8, INCENP.
PEBP1 inhibits (-) [inhibition] AGK, AKAP9, FAM131B, KIAA1549, MAP2K1, MAP2K2, MAPK1, MAPK3, MARK3, PAPSS1, SND1, TRIM24.
PEBP1 is acted on by [activation] PRKCZ.
PEBP1 is functionally linked, without direction, to [same complex, same reaction, shared input] BRAF, HRAS, KRAS, NRAS, RAF1, YWHAB.
PEBP1 is functionally linked, without direction, to [same reaction] CENPA, KSR1.